Regulon: MntR regulon
Organism: Streptococcus pyogenes M1 GAS
Source: RegPrecise 3
Regulator type: Transcription factor
Regulation mode: repressor
Size: 5 genes in 3 operons
Method: comparative genomics reconstruction; positions are relative to the first gene's start codon
Biological process: Manganese homeostasis
Effector: Manganese ion, (Mn2+)
Regulator family: DtxR
Regulator locus tag: SPy0450
Regulog: MntR - Streptococcaceae

Regulated operons:
Operon SPy1434
  Sites: CTAAATTACTTGACTTATTTAT at -86 (score 5.1); ATAATTAATATATCTTAAAGAT at -53 (score 5)
  SPy1434: Predicted cation transporting ATPase (EC 3.6.3.3)
Operon mntR
  Site: TTAATTAAGTTTAGTTAATTAT at -116 (score 6.3)
  mntR (SPy0450): Manganese homeostasis transcriptional regulator MntR, DtxR family
Operon mntA-mntB-mntC
  Site: ATAATTAACTAAACTTAATTAA at -51 (score 6.4)
  mntA (SPy0453): Manganese ABC transporter, substrate-binding protein
  mntB (SPy0454): Manganese ABC transporter, ATP-binding protein
  mntC (SPy0456): Manganese ABC transporter, permease protein
